Organism: Escherichia coli K-12 MG1655
Source: ECMDB

## Reactions of these enzymes among the pathway's metabolites
1. 2,3-Diketo-L-gulonate + NADH + Hydrogen ion => 3-Dehydro-L-gulonate + NAD; enzyme: 2,3-diketo-L-gulonate reductase (dlgD)
2. 2,3-Diketo-L-gulonate + Hydrogen ion => Carbon dioxide + Xylulose 5-phosphate; enzyme: 3-keto-L-gulonate-6-phosphate decarboxylase sgbH (sgbH)
3. Xylulose 5-phosphate => L-ribulose 5-phosphate; enzyme: L-ribulose-5-phosphate 3-epimerase ulaE (ulaE)
4. L-Ribulose 5-phosphate => Xylulose 5-phosphate (PMID 22102590); enzyme: L-ribulose-5-phosphate 4-epimerase (araD), L-ribulose-5-phosphate 4-epimerase sgbE (sgbE), L-ribulose-5-phosphate 4-epimerase ulaF (ulaF)
5. L-Threo-2-pentulose + Adenosine triphosphate => Xylulose 5-phosphate + Adenosine diphosphate + ADP; enzyme: L-xylulose/3-keto-L-gulonate kinase (lyx)

## Proteins
2,3-diketo-L-gulonate reductase (dlgD, b3575, P37672); 3-keto-L-gulonate-6-phosphate decarboxylase sgbH (sgbH, b3581, P37678); 3-keto-L-gulonate-6-phosphate decarboxylase ulaD (ulaD, b4196, P39304); 5-keto-4-deoxy-D-glucarate aldolase (garL, b3126, P23522); Ascorbate-specific permease IIC component ulaA (ulaA, b4193, P39301); Ascorbate-specific phosphotransferase enzyme IIA component (ulaC, b4195, P69820); Ascorbate-specific phosphotransferase enzyme IIB component (ulaB, b4194, P69822); D-galactarate dehydratase (garD, b3128, P39829); Fructose-like PTS system EIIBC component (frvB, b3899, P32154); Fructose-like phosphotransferase enzyme IIA component (frvA, b3900, P32155); Fructose-like phosphotransferase enzyme IIB component 1 (fryB, b2387, P69808); Fructose-like phosphotransferase enzyme IIB component 2 (frwB, b3950, P69816); Fructose-like phosphotransferase enzyme IIB component 3 (frwD, b3953, P32676); Galactitol-specific phosphotransferase enzyme IIA component (gatA, b2094, P69828); Galactitol-specific phosphotransferase enzyme IIB component (gatB, b2093, P37188); Glucarate dehydratase (gudD, b2787, P0AES2); Glucitol/sorbitol-specific phosphotransferase enzyme IIA component (srlB, b2704, P05706); Glucitol/sorbitol-specific phosphotransferase enzyme IIB component (srlE, b2703, P56580); Glucose-specific phosphotransferase enzyme IIA component (crr, b2417, P69783); Heat-responsive suppressor hrsA (hrsA, b0731, P54745); L-ribulose-5-phosphate 3-epimerase ulaE (ulaE, b4197, P39305); L-ribulose-5-phosphate 4-epimerase (araD, b0061, P08203); L-ribulose-5-phosphate 4-epimerase sgbE (sgbE, b3583, P37680); L-ribulose-5-phosphate 4-epimerase ulaF (ulaF, b4198, P39306); L-xylulose/3-keto-L-gulonate kinase (lyx, b3580, P37677); Mannitol-specific cryptic phosphotransferase enzyme IIA component (cmtB, b2934, P69824); Multiphosphoryl transfer protein (fruB, b2169, P69811); N,N'-diacetylchitobiose-specific phosphotransferase enzyme IIA component (chbA, b1736, P69791); N,N'-diacetylchitobiose-specific phosphotransferase enzyme IIB component (chbB, b1738, P69795); N-acetylgalactosamine-specific phosphotransferase enzyme IIB component 1 (agaB, b3138, P42909); N-acetylgalactosamine-specific phosphotransferase enzyme IIB component 2 (agaV, b3133, P42904); Nitrogen regulatory protein (ptsN, b3204, P69829); PTS system N-acetylglucosamine-specific EIICBA component (nagE, b0679, P09323); PTS system N-acetylmuramic acid-specific EIIBC component (murP, b2429, P77272); PTS system arbutin-, cellobiose-, and salicin-specific EIIBC component (ascF, b2715, P24241); PTS system beta-glucoside-specific EIIBCA component (bglF, b3722, P08722); PTS system fructose-specific EIIBC component (fruA, b2167, P20966); PTS system glucose-specific EIICB component (ptsG, b1101, P69786); PTS system maltose- and glucose-specific EIICB component (malX, b1621, P19642); PTS system mannitol-specific EIICBA component (mtlA, b3599, P00550); PTS system mannitol-specific cryptic EIICB component (cmtA, b2933, P69826); PTS system mannose-specific EIIAB component (manX, b1817, P69797); PTS system trehalose-specific EIIBC component (treB, b4240, P36672); Probable L-ascorbate-6-phosphate lactonase ulaG (ulaG, b4192, P39300); Putative phosphotransferase IIA component sgcA (sgcA, b4302, P39363); Putative phosphotransferase enzyme IIA component yadI (yadI, b0129, P36881); Putative phosphotransferase enzyme IIB component sgcB (sgcB, b4565, P58035); UDP-glucose 6-dehydrogenase (ugd, b2028, P76373)

## Metabolites
2,3-Diketo-L-gulonate; 2-Dehydro-3-deoxy-D-glucarate; 3-Dehydro-L-gulonate; 3-Dehydro-L-gulonate 6-phosphate; 5-Dehydro-4-deoxy-D-glucarate; ADP; Adenosine triphosphate; Ascorbic acid; Carbon dioxide; D-Galacturonate; D-Glucuronic acid; Galactaric acid; Glucaric acid; Guanosine diphosphate mannose; Hydrogen ion; Inositol; L-Arabinose; L-Ascorbate 6-phosphate; L-Ribulose 5-phosphate; L-Threo-2-pentulose; L-Xylulose 5-phosphate; Myoinositol; NAD; NADH; NADP; NADPH; Oxoglutaric acid; Pyruvic acid; Sugar phosphate; Tartronate semialdehyde; UDP-Glucose; UDP-Glucuronic acid; Uridine diphosphate glucuronic acid; Water; Xylulose 5-phosphate; alpha-Ketoglutarate

Pathway: Ascorbate and aldarate metabolism (ec00053)